bendiocarb
Anopheles gambiae, Comparative Toxicogenomics Database, MeSH C007725

Interactions in context:
- ACE-1 protein mutant form results in decreased susceptibility to bendiocarb (PMID 25471264)
- PARA protein mutant form promotes the reaction [ACE-1 protein mutant form results in decreased susceptibility to bendiocarb] (PMID 25471264)
